BioModels BIOMD0000000714: Reynolds2006 - Reduced model of the acute inflammatory response

Organism: Homo sapiens
Publication: PMID 16584750
Annotated as: GO:0006955, GO:0002526

Compartments: Human body (size 1) 

Species
- Pathogen (P): symbol P; initial 1; EFO:0000643
- Activated Phagocytes (Nstar): symbol Nstar; initial 0; BTO:0001044
- Tissue Damage (D): symbol D; initial 0; NCIT:C50773
- Anti-inflammatory mediators (C_A): symbol C_A; initial 0.125; CHEBI:67079; NCIT:C28347

Reactions
1. Production of Pathogen: (nothing) => Pathogen (P)
   rate = compartment * Function_for_Reaction_1(k_pg, P, p_inf)
2. Degradation of pathogen by non-specific local response: Pathogen (P) => (nothing)
   rate = compartment * Function_for_Reaction_2(k_pm, s_m, P, mu_m, k_mp)
3. Degradation of pathogen by activated phagocytes: Pathogen (P) => (nothing)
   rate = compartment * Function_for_Reaction_3(f_Nstar, P, k_pn)
4. Recruitment of Activated Phagocytes from the source: (nothing) => Activated Phagocytes (Nstar)
   rate = compartment * Function_for_Reaction_4(s_nr, R, mu_nr)
5. Death of activated phagocytes: Activated Phagocytes (Nstar) => (nothing)
   rate = compartment * mu_n * Nstar
6. Tissue damage produced by activated phagocytes: (nothing) => Tissue Damage (D)
   rate = compartment * Function_for_Reaction_6(k_dn, f_s_f_Nstar)
7. Removal of damaged tissue: Tissue Damage (D) => (nothing)
   rate = compartment * mu_d * D
8. Recruitment of Anti-inflammatory mediators from the source: (nothing) => Anti-inflammatory mediators (C_A)
   rate = compartment * Constant_flux__irreversible(s_c)
9. Production of anti-inflammatory mediators: (nothing) => Anti-inflammatory mediators (C_A)
   rate = compartment * Function_for_Reaction_9(k_cn, f_Nstar__k_cnd_D)
10. Removal of anti-inflammatory mediators: Anti-inflammatory mediators (C_A) => (nothing)
   rate = compartment * mu_c * C_A

Rules and equations
- f_Nstar = Nstar / (1 + (C_A / c_inf)^2)
- f_s_f_Nstar = f_Nstar^6 / (x_dn^6 + f_Nstar^6)
- R = (k_nn * Nstar + k_np * P + k_nd * D) / (1 + (C_A / c_inf)^2)
- f_Nstar__k_cnd_D = (Nstar + k_cnd * D) / (1 + (C_A / c_inf)^2)

Functions
- Constant_flux__irreversible(v) = v
- Function_for_Reaction_1(k_pg, P, p_inf) = k_pg * P * (1 - P / p_inf)
- Function_for_Reaction_2(k_pm, s_m, P, mu_m, k_mp) = k_pm * s_m * P / (mu_m + k_mp * P)
- Function_for_Reaction_3(f_Nstar, P, k_pn) = k_pn * f_Nstar * P
- Function_for_Reaction_4(s_nr, R, mu_nr) = s_nr * R / (mu_nr + R)
- Function_for_Reaction_6(k_dn, f_s_f_Nstar) = k_dn * f_s_f_Nstar
- Function_for_Reaction_9(k_cn, f_Nstar_k_cnd_D) = k_cn * f_Nstar_k_cnd_D / (1 + f_Nstar_k_cnd_D)

Parameters
k_pm = 0.6; k_mp = 0.01; s_m = 0.005; mu_m = 0.002; k_pg = 0.3; p_inf = 20; k_pn = 1.8; k_np = 0.1; k_nn = 0.01; s_nr = 0.08; mu_nr = 0.12; mu_n = 0.05
k_nd = 0.02; k_dn = 0.35; x_dn = 0.06; mu_d = 0.02; c_inf = 0.28; s_c = 0.0125; k_cn = 0.04; k_cnd = 48; mu_c = 0.1